# Targets of SNF6

Organism: Saccharomyces cerevisiae S288C
Source: Saccharomyces Genome Database

Targets (2):
- STA1: chromatin immunoprecipitation-PCR, cellular response to glucose starvation
- FLO1 (YAR050W), flocculin FLO1: chromatin immunoprecipitation-PCR, cellular response to glucose starvation

Regulator gene: YHL025W, Snf6p
